Equation: caffeine + NADH + O2 + H(+) = theobromine + formaldehyde + NAD(+) + H2O
Participants:
- caffeine: CHEBI:27732; formula C8H10N4O2, charge 0; SMILES Cn1c(=O)c2c(ncn2C)n(C)c1=O
- NADH [NADH(2−)]: CHEBI:57945; formula C21H27N7O14P2, charge -2; SMILES NC(=O)C1=CN([C@@H]2O[C@H](COP(=O)([O-])OP(=O)([O-])OC[C@H]3O[C@@H](n4cnc5c(N)ncnc54)[C@H](O)[C@@H]3O)[C@@H](O)[C@H]2O)C=CC1
- O2 [dioxygen]: CHEBI:15379; formula O2, charge 0; SMILES O=O
- H(+) [hydron]: CHEBI:15378; formula H, charge 1; SMILES [H+]
- theobromine: CHEBI:28946; formula C7H8N4O2, charge 0; SMILES Cn1cnc2c1c(=O)[nH]c(=O)n2C
- formaldehyde: CHEBI:16842; formula CH2O, charge 0; SMILES C=O
- NAD(+) [NAD(1−)]: CHEBI:57540; formula C21H26N7O14P2, charge -1; SMILES NC(=O)c1ccc[n+]([C@@H]2O[C@H](COP(=O)([O-])OP(=O)([O-])OC[C@H]3O[C@@H](n4cnc5c(N)ncnc54)[C@H](O)[C@@H]3O)[C@@H](O)[C@H]2O)c1
- H2O [water]: CHEBI:15377; formula H2O, charge 0; SMILES O
Reaction SMILES (left to right): CN1C=NC2=C1C(=O)N(C)C(=O)N2C.NC(=O)C1=CN([C@@H]2O[C@H](COP(=O)([O-])OP(=O)([O-])OC[C@H]3O[C@@H](N4C=NC5=C4N=CN=C5N)[C@H](O)[C@@H]3O)[C@@H](O)[C@H]2O)C=CC1.O=O.[H+]>>CN1C=NC2=C1C(=O)NC(=O)N2C.[H]C([H])=O.NC(=O)C1=CC=C[N+]([C@@H]2O[C@H](COP(=O)([O-])OP(=O)([O-])OC[C@H]3O[C@@H](N4C=NC5=C4N=CN=C5N)[C@H](O)[C@@H]3O)[C@@H](O)[C@H]2O)=C1.[H]O[H]
Status: approved, chemically balanced.

Enzymes curated in Swiss-Prot (1 proteins, 1 organisms):
- Pseudomonas putida (Arthrobacter siderocapsulatus): ndmA (H9N289; experimental; PMID:22328667)

Literature: PMID:7461603, PMID:22328667, PMID:20966097

Enzyme classification: EC 1.14.13.178, methylxanthine N(1)-demethylase
Cross-references: MetaCyc RXN-11513; KEGG R07955
Comment: cited by: "Enzymes involved in theobromine production from caffeine by Pseudomonas putida No. 352." Asano Y, Komeda T, Yamada H. Biosci. Biotech. Biochem., 58 (12), 2303-2304, 1994.
Rhea entry RHEA:36267.
